Lysine Metabolism in Shigella flexneri 2a str. 2457T
Subsystem of iS_1188, a genome-scale metabolic model of Shigella flexneri 2a str. 2457T. It holds 2 reactions and 2 genes.

1. Glutaryl-CoA synthetase, EC 6.2.1.6
   ATP + CoA + Glutarate -> ADP + Glutaryl-CoA mitochondria + Phosphate  (cytosol)
   Genes: sucD [S0581]

2. Piperideine dehydrogenase, EC 1.5.1
   2 H2O + NAD+ + Piperideine -> 5-Aminopentanoate + H+ + NADH  (cytosol)
   Genes: yhaE [S3377]

Genes: sucD, yhaE